L-lysine biosynthesis via DAP pathway in Lacticaseibacillus paracasei (strain ATCC 334 / BCRC 17002 / CCUG 31169 / CIP 107868 / KCTC 3260 / NRRL B-441) (Lactobacillus paracasei)

Class: Amino-acid biosynthesis

Sub-pathway: (S)-tetrahydrodipicolinate from L-aspartate
Step 3 of 4: 4-hydroxy-tetrahydrodipicolinate synthase, gene dapA (LSEI_0095), UniProt Q03CW3, EC 4.3.3.7
  L-aspartate 4-semialdehyde + pyruvate = (2S,4S)-4-hydroxy-2,3,4,5-tetrahydrodipicolinate + H2O + H(+) [RHEA:34171]
  Location: Cytoplasm
  Function: Catalyzes the condensation of (S)-aspartate-beta-semialdehyde [(S)-ASA] and pyruvate to 4-hydroxy-tetrahydrodipicolinate (HTPA).
  Evidence for the pathway: by sequence model

Sub-pathway: LL-2,6-diaminopimelate from (S)-tetrahydrodipicolinate (acetylase route)
Step 1 of 3: 2,3,4,5-tetrahydropyridine-2,6-dicarboxylate N-acetyltransferase, gene dapH (LSEI_0097), UniProt Q03CW1, EC 2.3.1.89
  (S)-2,3,4,5-tetrahydrodipicolinate + acetyl-CoA + H2O = L-2-acetamido-6-oxoheptanedioate + CoA [RHEA:13085]
  Function: Catalyzes the transfer of an acetyl group from acetyl-CoA to tetrahydrodipicolinate.
  Evidence for the pathway: by sequence model
Step 3 of 3: N-acetyldiaminopimelate deacetylase, gene LSEI_0096, UniProt Q03CW2, EC 3.5.1.47
  N-acetyl-(2S,6S)-2,6-diaminopimelate + H2O = (2S,6S)-2,6-diaminopimelate + acetate [RHEA:20405]
  Function: Catalyzes the conversion of N-acetyl-diaminopimelate to diaminopimelate and acetate.
  Evidence for the pathway: by sequence model
